Misregulation of Wnt Signaling Pathways at the Plasma Membrane in Brain and Metabolic Diseases
Misregulation of Wnt Signaling Pathways at the Plasma Membrane in Brain and Metabolic Diseases. Mustafa Karabicici, et al. Membranes (Basel). 2021 Nov;11(11):844. PMC8621778, F1

Wnt signaling pathway activation. The canonical Wnt signaling pathway: In the Wnt-off state, Gsk3β, and Apc phosphorylate β-catenin and degrade it by ubiquitination. In the Wnt-on state, the canonical Wnt binds to Fzd receptors and Lrp5/6 co-receptors. This interaction recruits Dvl and Axin to the Wnt–receptor complex, and causes stabilization of β-catenin in the cytosol. Next, β-catenin is translocated into the nucleus, where it binds to the Tcf/Lef regions and activates Wnt target genes. Non-canonical Wnt signaling pathways: In the calcium pathway, binding of non-canonical Wnt ligands to Ror-Ryk-Fzd recruits Dvl which, in turn, binds to small GTPase to further activate phospholipase C (PLC). In the PCP pathway, non-canonical Wnt ligands bind to the Ror/Ryk-Fzd receptor complex, recruiting Dvl to the plasma membrane and activating Rac and Daam1. Next, target genes are transcriptionally activated through JNK and MAPK. Created with BioRender.com.

Candidate Homo sapiens genes, from OCR of the figure and alias matching: CTNNB1, RYK, LRP5, LRP6, APC, GSK3B, VANGL1, VANGL2, RHOA, DAAM1
